CBY1 (Homo sapiens): relations recorded in Comparative Toxicogenomics Database
Pathway Commons computed the links between genes from records about chemicals. Many just mean that two genes share a chemical or a treatment in the cited papers.

CBY1 has its state changed by AQP7 [PMID 11972053, 32406909]; AQP9 [PMID 11972053, 19341753, 32406909]; AS3MT [PMID 28537708, 32406909]; CTSL [PMID 23968587, 32406909]; GSTO1 [PMID 16930657, 32406909]; PNP [PMID 12928150, 19248796, 32406909]; SLCO1B1 [PMID 16479312, 32406909].
CBY1 is affected by (-)-epigallocatechin 3-gallate [PMID 22079256]; FR900359 [PMID 37730182]; Vitamin E [PMID 19244175]; arsenite(3-) [PMID 32406909]; copper(II) sulfate [PMID 19549813]; phenobarbital [PMID 19159669]; potassium chromate [PMID 22079256]; urethane [PMID 28818685]; valproic acid [PMID 23179753, 25979313, 28001369].
CBY1 is in a complex with G3BP1.